Organism: Mycoplasmoides genitalium (strain ATCC 33530 / DSM 19775 / NCTC 10195 / G37) (Mycoplasma genitalium)

Sub-pathway: AMP from ADP
Step 1 of 1: Adenylate kinase, gene adk (MG171), UniProt P47417, EC 2.7.4.3
  AMP + ATP = 2 ADP [RHEA:12973]
  Location: Cytoplasm
  Function: Catalyzes the reversible transfer of the terminal phosphate group between ATP and AMP. Plays an important role in cellular energy homeostasis and in adenine nucleotide metabolism.
  Evidence for the pathway: by sequence model

Sub-pathway: AMP from adenine
Step 1 of 1: Adenine phosphoribosyltransferase, gene apt (MG276), UniProt P47518, EC 2.4.2.7
  AMP + diphosphate = 5-phospho-alpha-D-ribose 1-diphosphate + adenine [RHEA:16609]
  Location: Cytoplasm
  Evidence for the pathway: by sequence model

Pathway: AMP biosynthesis via salvage pathway (purine metabolism) in Mycoplasmoides genitalium (strain ATCC 33530 / DSM 19775 / NCTC 10195 / G37) (Mycoplasma genitalium).
